ABCC1: innate immunity interactions
Curated in InnateDB. Organism: Homo sapiens.

- NOTCH1 physically associates with ABCC1 promoter (physical association; ABCC1 DNA). chromatin immunoprecipitation assay, epithelial cell, prostate adenocarcinoma cell line, PMID 24782036